# BST2
Organism: Homo sapiens

Complexes listed under this subunit:
BST2 x11 [PDB; PDB:2xg7, PDB:3mq7, PDB:3mq9, PDB:3mqc, PDB:2x7a, PDB:3mqb, PDB:3nwh]